Reaction: H2O + (R)-Mandelamide <-> NH3 + (R)-Mandelate (SABIO-RK)
Pathways: Aminobenzoate degradation; Microbial metabolism in diverse environments
KEGG Reaction: R05783